Organism: Homo sapiens
Type: enzyme
EC: 3.2.2.21
Location: Nucleus (Potential)
General function: Involved in catalytic activity
Specific function: Hydrolysis of the deoxyribose N-glycosidic bond to excise 3-methyladenine, and 7-methylguanine from the damaged DNA polymer formed by alkylation lesions
Domains: Pur_DNA_glyco (PF02245)

Associated metabolites
7-Methylguanine; Loperamide; 3-Methyladenine; 3-Methylguanine; 7-Methyladenine

Gene Ontology
Function: alkylbase dna n-glycosylase activity; dna n-glycosylase activity; hydrolase activity, hydrolyzing n-glycosyl compounds; hydrolase activity, acting on glycosyl bonds; dna binding; binding; nucleic acid binding; catalytic activity; hydrolase activity
Process: base-excision repair; metabolic process; dna repair; macromolecule metabolic process; dna metabolic process; cellular macromolecule metabolic process

References
PMID 15489334, PMID 18669648, PMID 15302935, PMID 15616553, PMID 11157797, PMID 1924375, PMID 8475094, PMID 1874728, PMID 1645538, PMID 8318735, PMID 14555760, PMID 9790531

Protein: DNA-3-methyladenine glycosylase (gene MPG, UniProt P29372, HMDBP02834, locus 16p13.3); also called 3-alkyladenine DNA glycosylase, 3-methyladenine DNA glycosidase, ADPG, N-methylpurine-DNA glycosylase